MNXR108879: S-adenosyl-L-methionine:N-benzoyl-4-O-hydroxyanthranilate 4-O-methyltransferase

Reaction: S-adenosyl-L-homocysteine + H(+) + N-benzoyl-4-methoxyanthranilate = S-adenosyl-L-methionine + N-benzoyl-4-hydroxyanthranilate
Mass and charge balanced.
Compounds:
- S-adenosyl-L-homocysteine (MNXM1102167; chebi:57856), C14H20N6O5S, charge 0, SMILES NC1=NC=NC2=C1N=CN2[C@@H]1O[C@H](CSCC[C@H]([NH3+])C(=O)[O-])[C@@H](O)[C@H]1O
- H(+) (MNXM1; mnx:PROTON), H, charge 1, SMILES [H+]
- N-benzoyl-4-methoxyanthranilate (MNXM4720; chebi:36564), C15H12NO4, charge -1, SMILES COC1=CC(NC(=O)C2=CC=CC=C2)=C(C(=O)[O-])C=C1
- S-adenosyl-L-methionine (MNXM1363767; chebi:59789), C15H23N6O5S, charge 1, SMILES C[S+](CC[C@H]([NH3+])C(=O)[O-])C[C@H]1O[C@@H](N2C=NC3=C2N=CN=C3N)[C@H](O)[C@@H]1O
- N-benzoyl-4-hydroxyanthranilate (MNXM4058; chebi:57833), C14H10NO4, charge -1, SMILES O=C([O-])C1=C(NC(=O)C2=CC=CC=C2)C=C(O)C=C1
EC numbers: 2.1.1.105 (N-benzoyl-4-hydroxyanthranilate 4-O-methyltransferase)

The same reaction in each source database:
- KEGG R04421 (S-adenosyl-L-methionine:N-benzoyl-4-O-hydroxyanthranilate 4-O-methyltransferase): S-Adenosyl-L-methionine + N-Benzoyl-4-hydroxyanthranilate <=> S-Adenosyl-L-homocysteine + N-Benzoyl-4-methoxyanthranilate
- MetaCyc 2.1.1.105-RXN: S-adenosyl-L-methionine + N-benzoyl-4-hydroxyanthranilate => H+ + S-adenosyl-L-homocysteine + N-benzoyl-4-methoxyanthranilate
- Rhea 17405: N-benzoyl-4-hydroxyanthranilate + S-adenosyl-L-methionine = N-benzoyl-4-methoxyanthranilate + S-adenosyl-L-homocysteine + H(+)
- ModelSEED rxn03058 (S-Adenosyl-L-methionine:N-benzoyl-4-O-hydroxyanthranilate 4-O-methyltransferase; 4-O-methyltransferase; N-benzoyl-4-hydroxyanthranilate 4-O-methyltransferase; N-benzoyl-4-hydroxyanthranilate 4-methyltransferase; R04421; S-Adenosyl-L-methionine:N-benzoyl-4-O-hydroxyanthranilate; S-adenosyl-L-methionine:N-benzoyl-4-O-hydroxyanthranilate 4-O-methyltransferase; benzoyl-CoA:anthranilate N-benzoyltransferase): S-Adenosyl-L-methionine + N-Benzoyl-4-hydroxyanthranilate = S-Adenosyl-homocysteine + H+ + N-Benzoyl-4-O-methoxyanthranilate
- ModelSEED rxn11606 (S-Adenosyl-L-methionine:N-benzoyl-4-O-hydroxyanthranilate; 4-O-methyltransferase): S-Adenosyl-L-methionine + N-Benzoyl-4-hydroxyanthranilate = S-Adenosyl-homocysteine + H+ + N-Benzoyl-4-methoxyanthranilate
